MNXR104136: reaction in the MetaNetX namespace

Reaction: 4 CMP (MNXM1103302) + S4l2n2bdl4n4m2masn (MNXM165135) = 4 CMP-N-acetyl-beta-neuraminate (MNXM1103953) + L2n2bdl4n4m2masn (MNXM164877)
Not balanced or not checked.
Compounds:
- CMP (MNXM1103302; chebi:60377), C9H12N3O8P, charge -2, SMILES NC1=NC(=O)N([C@@H]2O[C@H](COP(=O)([O-])[O-])[C@@H](O)[C@H]2O)C=C1
- S4l2n2bdl4n4m2masn (MNXM165135; biggM:s4l2n2bdl4n4m2masn)
- CMP-N-acetyl-beta-neuraminate (MNXM1103953; chebi:57812), C20H29N4O16P, charge -2, SMILES CC(=O)N[C@H]1[C@H]([C@H](O)[C@H](O)CO)O[C@](OP(=O)([O-])OC[C@H]2O[C@@H](N3C=CC(N)=NC3=O)[C@H](O)[C@@H]2O)(C(=O)[O-])C[C@@H]1O
- L2n2bdl4n4m2masn (MNXM164877; biggM:l2n2bdl4n4m2masn)

The same reaction in each source database:
- BiGG S23TN20g: 4 H+ + 4 CMP C9H12N3O8P + S4l2n2bdl4n4m2masn[g] = 4 CMP-N-acetylneuraminate + L2n2bdl4n4m2masn[g]
